Schematic outline of PC metabolism in yeast
The glycerophosphocholine acyltransferase Gpc1 is part of a phosphatidylcholine (PC)-remodeling pathway that alters PC species in yeast. Sanket Anaokar, et al. J Biol Chem. 2019 Jan 25;294(4):1189-1201. PMC6349126, F1

Schematic outline of PC metabolism in yeast. The PC-DRP is indicated by red arrows. The PC-DRP includes deacylation of PC to GPC by PLB1 or NTE1 followed by stepwise reacylation of GPC to LPC by GPC1 and LPC to PC by ALE1. The de novo PC synthesis routes are indicated by dotted arrows. Gene names are in italics. PLA, phospholipase A; PLB, phospholipase B.

Text mining of the figure suggests these Homo sapiens genes: GDE1, PC, PLB1, GPC1
